Pathway figure: Schematic depiction of LB-205 effects on NGF stimulated pathways
Paper: Histone deacetylase inhibitors are neuroprotective and preserve NGF-mediated cell survival following traumatic brain injury. Jie Lu, et al. Proc Natl Acad Sci U S A. 2013 Jun 25;110(26):10747-10752. PMC3696796, Fig. 5
Candidate Homo sapiens genes, from OCR of the figure and alias matching: NGF, APAF1, BAX

Caption: Schematic depiction of LB-205 effects on NGF stimulated pathways. (A) LB-205 inhibits HDACs and increases acetylation of histones by histone acetyltransferases (HATs), which play a key role in regulating gene expression in the nucleus. Activated PI3K initiates the p-AKT pathway, which acts through NF-κB transcriptional modification and other targets to alter expression of NGF, TrkA, and NF-κB to promote cell survival, growth, and proliferation. In addition, BAX is blocked through increased Bcl-2 expression, inhibiting the apoptosis pathway. (B) Without LB-205 treatment, decreased NGF and increased p75(NTR) expression post-TBI induce p-JNK through the p75(NTR) receptor-mediated pathway and subsequent release of apoptosis associated factors from the mitochondria, triggering the caspase cascade through BAX activation, inducing cell apoptosis, and impairing the CNS injury repair response.
